KLRF2
Organism: Homo sapiens
Protein name: Killer cell lectin-like receptor subfamily F member 2

Ligands in cell-cell communication lists:
1. CLEC2A (C-type lectin domain family 2 member A): listed by CellPhoneDB (via LIANA), CellPhoneDB v5, CellTalkDB, ConnectomeDB2025, ICELLNET v2, LIANA consensus, LRdb, NicheNet v2, OmniPath ligrecextra, connectomeDB2020; Signaling by Lectin; ligand-receptor; plasma membrane ligand; PMID 24223577, 23803857, 20194751